class a rhodopsin aminergic
Organism: Homo sapiens
Source: GPCRdb, functional category of intercellular communication
Parent category: receptor

Members (36):
ADRA1A, ADRA1B, ADRA1D, ADRA2A, ADRA2B, ADRA2C, ADRB1, ADRB2, ADRB3, CHRM1, CHRM2, CHRM3, CHRM4, CHRM5, DRD1, DRD2, DRD3, DRD4, DRD5, HRH1, HRH2, HRH3, HRH4, HTR1A, HTR1B, HTR1D, HTR1E, HTR1F, HTR2A, HTR2B, HTR2C, HTR4, HTR5A, HTR6, HTR7, TAAR1